Published model iMP429_fixed: Carbohydrates and related molecules
Organism: an organism that the file does not name
1 reaction.
The model file names no subsystems; reactions are grouped by the subsystem or pathway that their identifiers have in BiGG, VMH, KEGG or MetaCyc, so a group may be only a fragment of its pathway.

1. b phosphoglucomutase, EC 5.4.2.6
   beta-D-glucose 6-phosphate <-> beta D-Glucose 1-phosphate  (cytosol)